Complex: HOMER3-IP3R-TRPC1 complex
Species: Homo sapiens
Database: CORUM
Description: An adaptor protein, termed Homer, facilitates a physical association between TRPC1 and the IP(3)R that is required for the TRP channel to respond to signals. The TRPC1-Homer-IP(3)R complex is dynamic and its disassembly parallels TRPC1 channel activation. Homer's action depends on its ability to crosslink and is blocked by the dominant-negative immediate early gene form, H1a. Since H1a is transcriptionally regulated by cellular activity, this mechanism can affect both short and long-term regulation of TRPC1 function. TRPC1 is present at the plasma membrane.
Synonyms: HOMER3-ITPR3-TRPC1 complex
Functions: monoatomic ion channel activity; plasma membrane; monoatomic cation transport; monoatomic cation transmembrane transporter activity; signaling
Cell line: HEK 293 cells
Purification: coimmunoprecipitation; pull down
Reference: PMID 14505576

Subunits (3):
- HOMER3 (homer scaffold protein 3): Homer protein homolog 3
- TRPC1 (transient receptor potential cation channel subfamily C member 1): Short transient receptor potential channel 1
- ITPR3 (inositol 1,4,5-trisphosphate receptor type 3): Inositol 1,4,5-trisphosphate-gated calcium channel ITPR3
